chitin degradation locus of Streptomyces coelicolor (PUL0588)

Experimentally studied polysaccharide utilization locus (dbCAN-PUL).
Substrate: chitin
Direction: degradation
Organism: Streptomyces coelicolor
Genome: AL645882.2, 5692292-5696970
Loci: SCO5232-SCO5235
Evidence: enzyme activity assay, RT-PCR
PMID: 23278377
CAZyme families: GH3
Paper: Enzymatic and genetic characterization of the DasD protein possessing N-acetyl-beta-d-glucosaminidase activity in Streptomyces coelicolor A3(2). 23278377, FEMS Microbiol Lett. 2013 Mar;340(1):33-40. doi: 10.1111/1574-6968.12069. Epub 2013 Jan 16.

The dasD gene is located just downstream of the dasABC gene cluster, encoding components of an ABC transporter for uptake of a chitin-degradation product N,N'-diacetylchitobiose [(GlcNAc)(2) ] in Streptomyces coelicolor A3(2). To clarify the roles of the DasD protein in the degradation and assimilation of chitin, we obtained and characterized a recombinant DasD protein and a dasD-null mutant of S. coelicolor A3(2). The recombinant DasD protein produced in Escherichia coli showed N-acetyl-beta-d-glucosaminidase (GlcNAcase) activity and its optimum temperature and pH were 40 degrees C and 7, respectively. dasD transcription was strongly induced in the presence of chitin, weakly by chitosan, but not by cellulose or xylan in S. coelicolor A3(2). Immuno-blot analysis demonstrated that DasD is a cytoplasmic protein. The dasD-null mutant exhibited cellular GlcNAcase activity which was comparable with that of the parent strain M145. DasD, thus, did not seem to be a major GlcNAcase. Induced extracellular chitinase activity in the dasD-null mutant was, interestingly, higher than M145, in the presence of colloidal chitin or (GlcNAc)(2) . In contrast to M145, (GlcNAc)(2) temporally accumulated in the culture supernatant of the dasD-null mutant in the presence of colloidal chitin.

Genes in order:

SCO5232, 1-1278 (+): transporter, TC 3.A.1.1.33
SCO5233, 1367-2353 (+): transporter, TC 3.A.1.1.33
SCO5234, 2350-3180 (+): transporter, TC 3.A.1.1.33
SCO5235, 3189-4679 (+): CAZyme, GH3